MNXR192752: enolpyruvoyl-2-diphospho-5'-guanosine:7,8-didemethyl-8-hydroxy-5-deazariboflavin 2-phosphoenolpyruvate transferase

Reaction: GMP (MNXM1101285) + Dehydro coenzyme F420-0 (MNXM1130091) = 7,8-didemethyl-8-hydroxy-5-deazariboflavin (MNXM1364187) + H(+) (MNXM1) + enolpyruvoyl-2-diphospho-5'-guanosine (MNXM747297)
Mass and charge balanced.
Compounds:
- GMP (MNXM1101285; chebi:58115), C10H12N5O8P, charge -2, SMILES NC1=NC2=C(N=CN2[C@@H]2O[C@H](COP(=O)([O-])[O-])[C@@H](O)[C@H]2O)C(=O)N1
- Dehydro coenzyme F420-0 (MNXM1130091; keggC:C22277), C19H20N3O12P, charge 0, SMILES C=C(OP(=O)(O)OC[C@@H](O)[C@@H](O)[C@@H](O)CN1C2=NC(=O)NC(=O)C2=CC2=C1C=C(O)C=C2)C(=O)O
- 7,8-didemethyl-8-hydroxy-5-deazariboflavin (MNXM1364187; chebi:43034), C16H17N3O7, charge 0, SMILES O=C1N=C2C(=CC3=CC=C(O)C=C3N2C[C@H](O)[C@H](O)[C@H](O)CO)C(=O)N1
- H(+) (MNXM1; mnx:PROTON), H, charge 1, SMILES [H+]
- enolpyruvoyl-2-diphospho-5'-guanosine (MNXM747297; chebi:143701), C13H14N5O13P2, charge -3, SMILES C=C(OP(=O)([O-])OP(=O)([O-])OC[C@H]1O[C@@H](N2C=NC3=C2N=C(N)NC3=O)[C@H](O)[C@@H]1O)C(=O)[O-]
EC numbers: 2.7.8.28 (2-phospho-L-lactate transferase)

The same reaction in each source database:
- KEGG R12648 (enolpyruvoyl-2-diphospho-5'-guanosine:7,8-didemethyl-8-hydroxy-5-deazariboflavin 2-phosphoenolpyruvate transferase): Enolpyruvoyl-2-diphospho-5'-guanosine + 7,8-Didemethyl-8-hydroxy-5-deazariboflavin <=> GMP + Dehydro coenzyme F420-0
